Bradykinin, as a Reprogramming Factor, Induces Transdifferentiation of Brain Astrocytes into Neuron-like Cells
Bradykinin, as a Reprogramming Factor, Induces Transdifferentiation of Brain Astrocytes into Neuron-like Cells. Tsong-Hai Lee, et al. Biomedicines. 2021 Aug;9(8):923. PMC8389672, F7

Schematic illustration of the BK-induced signaling pathways linked to reprogram RBA cells into neuron-like cells. Schematic representation of signaling pathways involved in BK-mediated upregulation of MMP-9 and NSE, downregulation of GFAP, and induction of morphological change into neuron-like cells in RBA cells. The binding of BK to its receptor (B2BKR) results in the activation of PKC-δ and ERK1/2 cascades. These events of BK-induced RBA cell morphological change into neuron-like cells, including regulation of various proteins, which are mediated through the B2BKR/PKC-δ/ERK pathway. Moreover, the upregulation of MMP-9 is critical for BK-induced RBA cell neurite fiber outgrowth in this process.
